Organism: Homo sapiens
Source: HGNC, functional category of intercellular communication
Parent category: receptor

Members (13):
LDLR, LRP1, LRP10, LRP11, LRP12, LRP1B, LRP2, LRP3, LRP4, LRP5, LRP6, LRP8, VLDLR

Category: low density lipoprotein